Pathway figure: S6K1 and 4E-BP1 Are Independent Regulated and Control Cellular Growth in Bladder Cancer
Paper: S6K1 and 4E-BP1 Are Independent Regulated and Control Cellular Growth in Bladder Cancer. Roman Nawroth, et al. PLoS One. 2011;6(11):e27509. PMC3216974, Figure 7
Automatic matches of the figure's words to Homo sapiens gene names (unchecked): PIR, PDK1, PTEN, TSC2, TSC1, RHEB

Caption: A: In the current model, activation of PI3K results in activation of Akt via mTORC2 and PDK1, a process that can be reversed by PTEN. Subsequently, Akt regulates amongst other proteins TSC1/2 that together with RHEB control mTORC1 and its downstream targets S6K1 and 4E-BP1. Both molecules are involved in the regulation of protein translation and cell proliferation. Crosstalk between the PI3K and the MAPK pathway has been demonstrated from PI3K/IRS to RAS and from ERK1/2 to TSC1/2 and PI3K. B: According to the present results, in urothelial carcinoma mTORC1 regulates activity of S6K1/S6RP whereas 4E-BP1 activation status is regulated via PI3K. Both, 4E-BP1 and S6K1 are involved in regulating cell proliferation. Inactivation of PI3K and also S6K1 results in phosphorylation of RAS and ERK1/2. The inhibition of MEK1/2 induces Akt but neither S6K1 nor 4E-BP1 phosphorylation. Potential target molecules and stratification marker are shaped elliptical.
